MER11C
Homo sapiens, OmniPath curated lncRNA targets

Targets, direction not stated (3):
- IGFBP7 (insulin like growth factor binding protein 7): lncrnadb; PMID 19625619
- APH1A (aph-1A gamma-secretase subunit): lncrnadb; PMID 19625619
- SFPQ (splicing factor proline and glutamine rich): lncrnadb; PMID 19625619
